ISOTHIOCYANATES (cpd27301) in ModelSEED biochemistry

formula CHNRS, charge 1; SMILES *[NH+]=C=S

Synonyms: an isothiocyanate

MetaCyc ISOTHIOCYANATES; ChEBI 52221

Formed in:
- THIOHYDROXIMATE-O-SULFATES <=> ISOTHIOCYANATES (rxn24644)
- H+ + THIOHYDROXIMATE-O-SULFATES <=> Sulfate + ISOTHIOCYANATES (rxn43407)
- H+ + No-Alkenyl-Thiohydroximate-O-Sulfates <=> Sulfate + ISOTHIOCYANATES (rxn56685)